Organism: Bacillus subtilis 168
Source: SubtiWiki

Genes in order:
1. ypmR (BSU_21740): unknown
2. ypmS (BSU_21730): unknown
3. ypmT (BSU_21720): unknown

Operon: ypmR to ypmT operon
